Ortholog: ethanolamine-phosphate phospho-lyase
KEGG ortholog K14286
Symbol: AGXT2L1, ETNPPL
EC: 4.2.3.2

Reactions catalysed:
  Ethanolamine phosphate + H2O <=> Acetaldehyde + Ammonia + Orthophosphate (R00748)

Pathways:
  Glycerophospholipid metabolism (map00564)
  Metabolic pathways (map01100)

Functional classification:
  Enzymes > 4. Lyases > 4.2  Carbon-oxygen lyases > 4.2.3  Acting on phosphates > 4.2.3.2  ethanolamine-phosphate phospho-lyase

Genes in model organisms:
  Homo sapiens (human): ETNPPL
  Mus musculus (house mouse): Etnppl
  Drosophila melanogaster (fruit fly): CG8745
  Caenorhabditis elegans (nematode): eppl-1
  Rattus norvegicus (rat): Etnppl
  Danio rerio (zebrafish): etnppl

Cross-references:
  GO: 0050459

References:
  Veiga-da-Cunha M et al. Molecular identification of hydroxylysine kinase and of ammoniophospholyases acting on 5-phosphohydroxy-L-lysine and phosphoethanolamine. J Biol Chem 287:7246-55 (2012) doi:10.1074/jbc.M111.323485
